# probable major facilitator superfamily (MFS) transporter probable MFS transporter (PA5311)

Organism: Pseudomonas aeruginosa PAO1
Location: Cytoplasmic Membrane
General function: transmembrane transport